SEC31A
Type: protein
Organism: Homo sapiens
Identifier: O94979
Protein name: Protein transport protein Sec31A

Curated causal relations that act on it:
- KLHL12 (Kelch-like protein 12) up-regulates the activity of SEC31A by binding.
  Evidence (PMID 22358839; Homo sapiens, HeLa cell): By analyzing mouse embryonic stem cell (mESC) division, we have identified Cul3Klhl12 as a regulator of COPII coat formation. Cul3Klhl12 monoubiquitinates Sec31 and drives assembly of large COPII-coats. As a result, ubiquitination by Cul3Klhl12 is essential for collagen export, a step that is required for integrin-dependent mESC division.
- Cullin 3-RBX1-Skp1 (complex: RBX1, SKP1, CUL3) up-regulates the activity of SEC31A by monoubiquitination.
  Evidence (PMID 22358839; Homo sapiens, HeLa cell): By analyzing mouse embryonic stem cell (mESC) division, we have identified Cul3Klhl12 as a regulator of COPII coat formation. Cul3Klhl12 monoubiquitinates Sec31 and drives assembly of large COPII-coats. As a result, ubiquitination by Cul3Klhl12 is essential for collagen export, a step that is required for integrin-dependent mESC division.